FRM2 (SGD:S000000589)
Organism: Saccharomyces cerevisiae S288C
Type: Gene Ontology causal activity model

Annotated activities:
- FRM2 acts in negative regulation of fatty acid metabolic process [mutant phenotype: PMID 8701605]
- FRM2 acts in cellular response to oxidative stress [genetic interaction: PMID 19904831]
- FRM2 has oxidoreductase activity, acting on NAD(P)H [direct assay: PMID 22687599]
Other statements:
- FRM2 (located in cytoplasm) [high throughput direct assay: PMID 14562095]
- FRM2 (located in nucleus) [high throughput direct assay: PMID 14562095]